Curated chemical-gene interactions, Comparative Toxicogenomics Database
Organism: Homo sapiens

Interactions in context:
- the compound inhibits the reaction [IL6 protein binds to IL6R protein] (PMID 20599324)

Compound: 20,21-epoxyresibufogenin-3-formate (MeSH C466795)
